MNXR194173: reaction in the MetaNetX namespace

Reaction: 4-thiouridine (MNXM1100836) + ATP (MNXM3) = 4-thiouridine 5'-phosphate (MNXM1114807) + H(+) (MNXM1) + ADP (MNXM40333)
Mass and charge balanced.
Compounds:
- 4-thiouridine (MNXM1100836; chebi:20480), C9H12N2O5S, charge 0, SMILES O=C1NC(=S)C=CN1[C@@H]1O[C@H](CO)[C@@H](O)[C@H]1O
- ATP (MNXM3; chebi:30616), C10H12N5O13P3, charge -4, SMILES NC1=NC=NC2=C1N=CN2[C@@H]1O[C@H](COP(=O)([O-])OP(=O)([O-])OP(=O)([O-])[O-])[C@@H](O)[C@H]1O
- 4-thiouridine 5'-phosphate (MNXM1114807; chebi:149644), C9H11N2O8PS, charge -2, SMILES O=C1NC(=S)C=CN1[C@@H]1O[C@H](COP(=O)([O-])[O-])[C@@H](O)[C@H]1O
- H(+) (MNXM1; mnx:PROTON), H, charge 1, SMILES [H+]
- ADP (MNXM40333; chebi:456216), C10H12N5O10P2, charge -3, SMILES NC1=NC=NC2=C1N=CN2[C@@H]1O[C@H](COP(=O)([O-])OP(=O)([O-])[O-])[C@@H](O)[C@H]1O

The same reaction in each source database:
- Rhea 63980: 4-thiouridine + ATP = 4-thiouridine 5'-phosphate + ADP + H(+)
